Curated chemical-gene interactions, Comparative Toxicogenomics Database
Organism: Mus musculus

Interactions in context:
- IDH2 protein mutant form results in increased abundance of the compound (PMID 27469509)
- Triazines inhibits the reaction [IDH2 protein mutant form results in increased abundance of the compound] (PMID 27469509)

Compound: guanosine diphosphate glucose (MeSH C100085)
